Pathway figure: Methionine restriction - Association with redox homeostasis and implications on aging and diseases
Paper: Methionine restriction - Association with redox homeostasis and implications on aging and diseases. Julia Jelleschitz, et al. Redox Biol. 2022 Nov;57:102464. PMC9508608, F2

Caption: The possible mechanism of methionine on mTORC1 activity and autophagy. A: Methionine can lead to higher circulating SAM concentrations. This is sensed by SAMTOR leading to an activation of mTORC1. Also intracellular SAM can methylate phosphatase 2A which activates mTORC1. Activated mTORC1 supresses the activity of the ULK1 complex through a specific phosphorylation on SER757 resulting in autophagy inhibition. This can lead to higher levels of damaged cell organelles such as mitochondria producing more ROS. B: Under methionine restricition SAM levels are altered leading to a supressed mTORC1 activity. The ULK1 complex is active and promotes autophagy. Also the suppressed mTORC1 can lead to higher H2S production, a radical scavenger leading to lower ROS levels. Besides, the possible upregulation of the salvage pathway in the methionine cycle by methionine restriction leads to higher levels of polyamines, able to stimulate cytoprotective autophagy. mTORC1 = mammalian target of rapamycin complex 1, SAM = S-adenosylmethionine, ROS = radical oxygen species.
